Type: complex
Organism: Homo sapiens

Curated causal relations that act on it:
ASH2L (Set1/Ash2 histone methyltransferase complex subunit ASH2) is a component of [this complex].
  Evidence (PMID 17500065; Homo sapiens): The evolutionarily conserved hdpy-30, ash2l, rbbp5, and wdr5 likely constitute a subcomplex that is shared by all human set1-like [this complex] complexes.

KMT2D (Histone-lysine N-methyltransferase 2D) is a component of [this complex].
  Evidence (PMID 17500065; Homo sapiens): The evolutionarily conserved hdpy-30, ash2l, rbbp5, and wdr5 likely constitute a subcomplex that is shared by all human set1-like [this complex] complexes.

WDR5 (WD repeat-containing protein 5) is a component of [this complex].
  Evidence (PMID 17500065; Homo sapiens): The evolutionarily conserved hdpy-30, ash2l, rbbp5, and wdr5 likely constitute a subcomplex that is shared by all human set1-like [this complex] complexes.

Regulated entity: HMT
Identifier: SIGNOR-C19
Members: KMT2D, WDR5, ASH2L